Curated chemical-gene interactions, Comparative Toxicogenomics Database (part 12 of 20)
Organism: Homo sapiens

- the compound promotes the reaction [RORA protein binds to NPFF gene] (PMID 28238834)
- the compound promotes the reaction [RORA protein binds to NPFFR2 gene] (PMID 28238834)
- the compound promotes the reaction [RORA protein binds to NPHP1 gene] (PMID 28238834)
- the compound promotes the reaction [RORA protein binds to NPHP3 gene] (PMID 28238834)
- the compound promotes the reaction [RORA protein binds to NPHP4 gene] (PMID 28238834)
- the compound promotes the reaction [RORA protein binds to NPHS1 gene] (PMID 28238834)
- the compound promotes the reaction [RORA protein binds to NPHS2 gene] (PMID 28238834)
- the compound promotes the reaction [RORA protein binds to NPL gene] (PMID 28238834)
- the compound promotes the reaction [RORA protein binds to NPLOC4 gene] (PMID 28238834)
- the compound promotes the reaction [RORA protein binds to NPM2 gene] (PMID 28238834)
- the compound promotes the reaction [RORA protein binds to NPM3 gene] (PMID 28238834)
- the compound promotes the reaction [RORA protein binds to NPNT gene] (PMID 28238834)
- the compound promotes the reaction [RORA protein binds to NPPA gene] (PMID 28238834)
- the compound promotes the reaction [RORA protein binds to NPSR1-AS1 gene] (PMID 28238834)
- the compound promotes the reaction [RORA protein binds to NPTN gene] (PMID 28238834)
- the compound promotes the reaction [RORA protein binds to NPTXR gene] (PMID 28238834)
- the compound promotes the reaction [RORA protein binds to NPY2R gene] (PMID 28238834)
- the compound promotes the reaction [RORA protein binds to NPY5R gene] (PMID 28238834)
- the compound promotes the reaction [RORA protein binds to NQO2 gene] (PMID 28238834)
- the compound promotes the reaction [RORA protein binds to NR0B1 gene] (PMID 28238834)
- the compound promotes the reaction [RORA protein binds to NR1H4 gene] (PMID 28238834)
- the compound promotes the reaction [RORA protein binds to NR1I3 gene] (PMID 28238834)
- the compound promotes the reaction [RORA protein binds to NR2F1 gene] (PMID 28238834)
- the compound promotes the reaction [RORA protein binds to NR3C1 gene] (PMID 28238834)
- the compound promotes the reaction [RORA protein binds to NR4A2 gene] (PMID 28238834)
- the compound promotes the reaction [RORA protein binds to NR4A3 gene] (PMID 28238834)
- the compound promotes the reaction [RORA protein binds to NRAP gene] (PMID 28238834)
- the compound promotes the reaction [RORA protein binds to NRCAM gene] (PMID 28238834)
- the compound promotes the reaction [RORA protein binds to NRG1 gene] (PMID 28238834)
- the compound promotes the reaction [RORA protein binds to NRIP2 gene] (PMID 28238834)
- the compound promotes the reaction [RORA protein binds to NRIP3 gene] (PMID 28238834)
- the compound promotes the reaction [RORA protein binds to NRL gene] (PMID 28238834)
- the compound promotes the reaction [RORA protein binds to NRN1 gene] (PMID 28238834)
- the compound promotes the reaction [RORA protein binds to NRP1 gene] (PMID 28238834)
- the compound promotes the reaction [RORA protein binds to NRP2 gene] (PMID 28238834)
- the compound promotes the reaction [RORA protein binds to NRSN1 gene] (PMID 28238834)
- the compound promotes the reaction [RORA protein binds to NRXN1 gene] (PMID 28238834)
- the compound promotes the reaction [RORA protein binds to NRXN2 gene] (PMID 28238834)
- the compound promotes the reaction [RORA protein binds to NRXN3 gene] (PMID 28238834)
- the compound promotes the reaction [RORA protein binds to NSD1 gene] (PMID 28238834)
- the compound promotes the reaction [RORA protein binds to NSF gene] (PMID 28238834)
- the compound promotes the reaction [RORA protein binds to NSMCE1 gene] (PMID 28238834)
- the compound promotes the reaction [RORA protein binds to NSUN2 gene] (PMID 28238834)
- the compound promotes the reaction [RORA protein binds to NSUN5P1 gene] (PMID 28238834)
- the compound promotes the reaction [RORA protein binds to NSUN5P2 gene] (PMID 28238834)
- the compound promotes the reaction [RORA protein binds to NSUN6 gene] (PMID 28238834)
- the compound promotes the reaction [RORA protein binds to NT5C1A gene] (PMID 28238834)
- the compound promotes the reaction [RORA protein binds to NT5DC2 gene] (PMID 28238834)
- the compound promotes the reaction [RORA protein binds to NTF3 gene] (PMID 28238834)
- the compound promotes the reaction [RORA protein binds to NTM gene] (PMID 28238834)
- the compound promotes the reaction [RORA protein binds to NTN1 gene] (PMID 28238834)
- the compound promotes the reaction [RORA protein binds to NTNG1 gene] (PMID 28238834)
- the compound promotes the reaction [RORA protein binds to NTRK1 gene] (PMID 28238834)
- the compound promotes the reaction [RORA protein binds to NTRK2 gene] (PMID 28238834)
- the compound promotes the reaction [RORA protein binds to NTS gene] (PMID 28238834)
- the compound promotes the reaction [RORA protein binds to NTSR1 gene] (PMID 28238834)
- the compound promotes the reaction [RORA protein binds to NUAK2 gene] (PMID 28238834)
- the compound promotes the reaction [RORA protein binds to NUB1 gene] (PMID 28238834)
- the compound promotes the reaction [RORA protein binds to NUBP1 gene] (PMID 28238834)
- the compound promotes the reaction [RORA protein binds to NUDT10 gene] (PMID 28238834)
- the compound promotes the reaction [RORA protein binds to NUDT11 gene] (PMID 28238834)
- the compound promotes the reaction [RORA protein binds to NUDT19 gene] (PMID 28238834)
- the compound promotes the reaction [RORA protein binds to NUDT2 gene] (PMID 28238834)
- the compound promotes the reaction [RORA protein binds to NUDT9 gene] (PMID 28238834)
- the compound promotes the reaction [RORA protein binds to NUDT9P1 gene] (PMID 28238834)
- the compound promotes the reaction [RORA protein binds to NUF2 gene] (PMID 28238834)
- the compound promotes the reaction [RORA protein binds to NUFIP1 gene] (PMID 28238834)
- the compound promotes the reaction [RORA protein binds to NUGGC gene] (PMID 28238834)
- the compound promotes the reaction [RORA protein binds to NULP1 gene] (PMID 28238834)
- the compound promotes the reaction [RORA protein binds to NUMA1 gene] (PMID 28238834)
- the compound promotes the reaction [RORA protein binds to NUP107 gene] (PMID 28238834)
- the compound promotes the reaction [RORA protein binds to NUP188 gene] (PMID 28238834)
- the compound promotes the reaction [RORA protein binds to NUP205 gene] (PMID 28238834)
- the compound promotes the reaction [RORA protein binds to NUP210L gene] (PMID 28238834)
- the compound promotes the reaction [RORA protein binds to NUP54 gene] (PMID 28238834)
- the compound promotes the reaction [RORA protein binds to NUP93 gene] (PMID 28238834)
- the compound promotes the reaction [RORA protein binds to NUTF2 gene] (PMID 28238834)
- the compound promotes the reaction [RORA protein binds to NUTM2F gene] (PMID 28238834)
- the compound promotes the reaction [RORA protein binds to NXF1 gene] (PMID 28238834)
- the compound promotes the reaction [RORA protein binds to NXF2 gene] (PMID 28238834)
- the compound promotes the reaction [RORA protein binds to NXF4 gene] (PMID 28238834)
- the compound promotes the reaction [RORA protein binds to NXPE2 gene] (PMID 28238834)
- the compound promotes the reaction [RORA protein binds to NXPH1 gene] (PMID 28238834)
- the compound promotes the reaction [RORA protein binds to NXPH2 gene] (PMID 28238834)
- the compound promotes the reaction [RORA protein binds to NXPH3 gene] (PMID 28238834)
- the compound promotes the reaction [RORA protein binds to NXT2 gene] (PMID 28238834)
- the compound promotes the reaction [RORA protein binds to NYX gene] (PMID 28238834)
- the compound promotes the reaction [RORA protein binds to OAF gene] (PMID 28238834)
- the compound promotes the reaction [RORA protein binds to OAS2 gene] (PMID 28238834)
- the compound promotes the reaction [RORA protein binds to OAT gene] (PMID 28238834)
- the compound promotes the reaction [RORA protein binds to OCRL gene] (PMID 28238834)
- the compound promotes the reaction [RORA protein binds to ODAD2 gene] (PMID 28238834)
- the compound promotes the reaction [RORA protein binds to ODAD4 gene] (PMID 28238834)
- the compound promotes the reaction [RORA protein binds to ODAM gene] (PMID 28238834)
- the compound promotes the reaction [RORA protein binds to ODC1 gene] (PMID 28238834)
- the compound promotes the reaction [RORA protein binds to ODF1 gene] (PMID 28238834)
- the compound promotes the reaction [RORA protein binds to ODF2 gene] (PMID 28238834)
- the compound promotes the reaction [RORA protein binds to OFCC1 gene] (PMID 28238834)
- the compound promotes the reaction [RORA protein binds to OGFRL1 gene] (PMID 28238834)
- the compound promotes the reaction [RORA protein binds to OGG1 gene] (PMID 28238834)
- the compound promotes the reaction [RORA protein binds to OGN gene] (PMID 28238834)
- the compound promotes the reaction [RORA protein binds to OGT gene] (PMID 28238834)
- the compound promotes the reaction [RORA protein binds to OIT3 gene] (PMID 28238834)
- the compound promotes the reaction [RORA protein binds to OLAH gene] (PMID 28238834)
- the compound promotes the reaction [RORA protein binds to OLFM1 gene] (PMID 28238834)
- the compound promotes the reaction [RORA protein binds to OLFM4 gene] (PMID 28238834)
- the compound promotes the reaction [RORA protein binds to OLFML2B gene] (PMID 28238834)
- the compound promotes the reaction [RORA protein binds to OLIG1 gene] (PMID 28238834)
- the compound promotes the reaction [RORA protein binds to OMA1 gene] (PMID 28238834)
- the compound promotes the reaction [RORA protein binds to OMD gene] (PMID 28238834)
- the compound promotes the reaction [RORA protein binds to OMG gene] (PMID 28238834)
- the compound promotes the reaction [RORA protein binds to OMP gene] (PMID 28238834)
- the compound promotes the reaction [RORA protein binds to ONECUT2 gene] (PMID 28238834)
- the compound promotes the reaction [RORA protein binds to OOSP2 gene] (PMID 28238834)
- the compound promotes the reaction [RORA protein binds to OPA1 gene] (PMID 28238834)
- the compound promotes the reaction [RORA protein binds to OPN3 gene] (PMID 28238834)
- the compound promotes the reaction [RORA protein binds to OPN4 gene] (PMID 28238834)
- the compound promotes the reaction [RORA protein binds to OPN5 gene] (PMID 28238834)
- the compound promotes the reaction [RORA protein binds to OPRD1 gene] (PMID 28238834)
- the compound promotes the reaction [RORA protein binds to OPRK1 gene] (PMID 28238834)
- the compound promotes the reaction [RORA protein binds to OPRM1 gene] (PMID 28238834)
- the compound promotes the reaction [RORA protein binds to OPTC gene] (PMID 28238834)
- the compound promotes the reaction [RORA protein binds to OR10A3 gene] (PMID 28238834)
- the compound promotes the reaction [RORA protein binds to OR10A5 gene] (PMID 28238834)
- the compound promotes the reaction [RORA protein binds to OR10A6 gene] (PMID 28238834)
- the compound promotes the reaction [RORA protein binds to OR10A7 gene] (PMID 28238834)
- the compound promotes the reaction [RORA protein binds to OR10AD1 gene] (PMID 28238834)
- the compound promotes the reaction [RORA protein binds to OR10G2 gene] (PMID 28238834)
- the compound promotes the reaction [RORA protein binds to OR10G4 gene] (PMID 28238834)
- the compound promotes the reaction [RORA protein binds to OR10H1 gene] (PMID 28238834)
- the compound promotes the reaction [RORA protein binds to OR10H3 gene] (PMID 28238834)
- the compound promotes the reaction [RORA protein binds to OR10H4 gene] (PMID 28238834)
- the compound promotes the reaction [RORA protein binds to OR10H5 gene] (PMID 28238834)
- the compound promotes the reaction [RORA protein binds to OR10J1 gene] (PMID 28238834)
- the compound promotes the reaction [RORA protein binds to OR10J3 gene] (PMID 28238834)
- the compound promotes the reaction [RORA protein binds to OR10J5 gene] (PMID 28238834)
- the compound promotes the reaction [RORA protein binds to OR10K1 gene] (PMID 28238834)
- the compound promotes the reaction [RORA protein binds to OR10P1 gene] (PMID 28238834)
- the compound promotes the reaction [RORA protein binds to OR10S1 gene] (PMID 28238834)
- the compound promotes the reaction [RORA protein binds to OR10V1 gene] (PMID 28238834)
- the compound promotes the reaction [RORA protein binds to OR10X1 gene] (PMID 28238834)
- the compound promotes the reaction [RORA protein binds to OR10Z1 gene] (PMID 28238834)
- the compound promotes the reaction [RORA protein binds to OR11A1 gene] (PMID 28238834)
- the compound promotes the reaction [RORA protein binds to OR11G2 gene] (PMID 28238834)
- the compound promotes the reaction [RORA protein binds to OR11H1 gene] (PMID 28238834)
- the compound promotes the reaction [RORA protein binds to OR11H12 gene] (PMID 28238834)
- the compound promotes the reaction [RORA protein binds to OR11H4 gene] (PMID 28238834)
- the compound promotes the reaction [RORA protein binds to OR11H6 gene] (PMID 28238834)
- the compound promotes the reaction [RORA protein binds to OR11L1 gene] (PMID 28238834)
- the compound promotes the reaction [RORA protein binds to OR12D2 gene] (PMID 28238834)
- the compound promotes the reaction [RORA protein binds to OR12D3 gene] (PMID 28238834)
- the compound promotes the reaction [RORA protein binds to OR13A1 gene] (PMID 28238834)
- the compound promotes the reaction [RORA protein binds to OR13C3 gene] (PMID 28238834)
- the compound promotes the reaction [RORA protein binds to OR13C4 gene] (PMID 28238834)
- the compound promotes the reaction [RORA protein binds to OR13C5 gene] (PMID 28238834)
- the compound promotes the reaction [RORA protein binds to OR13C8 gene] (PMID 28238834)
- the compound promotes the reaction [RORA protein binds to OR13C9 gene] (PMID 28238834)
- the compound promotes the reaction [RORA protein binds to OR13D1 gene] (PMID 28238834)
- the compound promotes the reaction [RORA protein binds to OR13G1 gene] (PMID 28238834)
- the compound promotes the reaction [RORA protein binds to OR13H1 gene] (PMID 28238834)
- the compound promotes the reaction [RORA protein binds to OR14A16 gene] (PMID 28238834)
- the compound promotes the reaction [RORA protein binds to OR14C36 gene] (PMID 28238834)
- the compound promotes the reaction [RORA protein binds to OR1A2 gene] (PMID 28238834)
- the compound promotes the reaction [RORA protein binds to OR1B1 gene] (PMID 28238834)
- the compound promotes the reaction [RORA protein binds to OR1E1 gene] (PMID 28238834)
- the compound promotes the reaction [RORA protein binds to OR1E2 gene] (PMID 28238834)
- the compound promotes the reaction [RORA protein binds to OR1F1 gene] (PMID 28238834)
- the compound promotes the reaction [RORA protein binds to OR1G1 gene] (PMID 28238834)
- the compound promotes the reaction [RORA protein binds to OR1J2 gene] (PMID 28238834)
- the compound promotes the reaction [RORA protein binds to OR1J4 gene] (PMID 28238834)
- the compound promotes the reaction [RORA protein binds to OR1K1 gene] (PMID 28238834)
- the compound promotes the reaction [RORA protein binds to OR1L1 gene] (PMID 28238834)
- the compound promotes the reaction [RORA protein binds to OR1L3 gene] (PMID 28238834)
- the compound promotes the reaction [RORA protein binds to OR1Q1 gene] (PMID 28238834)
- the compound promotes the reaction [RORA protein binds to OR1S1 gene] (PMID 28238834)
- the compound promotes the reaction [RORA protein binds to OR1S2 gene] (PMID 28238834)
- the compound promotes the reaction [RORA protein binds to OR2A14 gene] (PMID 28238834)
- the compound promotes the reaction [RORA protein binds to OR2A2 gene] (PMID 28238834)
- the compound promotes the reaction [RORA protein binds to OR2A4 gene] (PMID 28238834)
- the compound promotes the reaction [RORA protein binds to OR2A5 gene] (PMID 28238834)
- the compound promotes the reaction [RORA protein binds to OR2A9P gene] (PMID 28238834)
- the compound promotes the reaction [RORA protein binds to OR2AE1 gene] (PMID 28238834)
- the compound promotes the reaction [RORA protein binds to OR2AG1 gene] (PMID 28238834)
- the compound promotes the reaction [RORA protein binds to OR2AG2 gene] (PMID 28238834)
- the compound promotes the reaction [RORA protein binds to OR2AK2 gene] (PMID 28238834)
- the compound promotes the reaction [RORA protein binds to OR2C3 gene] (PMID 28238834)
- the compound promotes the reaction [RORA protein binds to OR2G2 gene] (PMID 28238834)
- the compound promotes the reaction [RORA protein binds to OR2J2 gene] (PMID 28238834)
- the compound promotes the reaction [RORA protein binds to OR2L3 gene] (PMID 28238834)
- the compound promotes the reaction [RORA protein binds to OR2M2 gene] (PMID 28238834)
- the compound promotes the reaction [RORA protein binds to OR2M4 gene] (PMID 28238834)
- the compound promotes the reaction [RORA protein binds to OR2T1 gene] (PMID 28238834)
- the compound promotes the reaction [RORA protein binds to OR2T11 gene] (PMID 28238834)
- the compound promotes the reaction [RORA protein binds to OR2T29 gene] (PMID 28238834)
- the compound promotes the reaction [RORA protein binds to OR2T5 gene] (PMID 28238834)
- the compound promotes the reaction [RORA protein binds to OR2V2 gene] (PMID 28238834)
- the compound promotes the reaction [RORA protein binds to OR2W5P gene] (PMID 28238834)
- the compound promotes the reaction [RORA protein binds to OR2Y1 gene] (PMID 28238834)
- the compound promotes the reaction [RORA protein binds to OR3A1 gene] (PMID 28238834)
- the compound promotes the reaction [RORA protein binds to OR3A4 gene] (PMID 28238834)
- the compound promotes the reaction [RORA protein binds to OR4A15 gene] (PMID 28238834)
- the compound promotes the reaction [RORA protein binds to OR4A16 gene] (PMID 28238834)
- the compound promotes the reaction [RORA protein binds to OR4A47 gene] (PMID 28238834)
- the compound promotes the reaction [RORA protein binds to OR4A5 gene] (PMID 28238834)
- the compound promotes the reaction [RORA protein binds to OR4B1 gene] (PMID 28238834)
- the compound promotes the reaction [RORA protein binds to OR4C12 gene] (PMID 28238834)
- the compound promotes the reaction [RORA protein binds to OR4C13 gene] (PMID 28238834)
- the compound promotes the reaction [RORA protein binds to OR4C16 gene] (PMID 28238834)
- the compound promotes the reaction [RORA protein binds to OR4C3 gene] (PMID 28238834)
- the compound promotes the reaction [RORA protein binds to OR4D10 gene] (PMID 28238834)
- the compound promotes the reaction [RORA protein binds to OR4D5 gene] (PMID 28238834)
- the compound promotes the reaction [RORA protein binds to OR4D6 gene] (PMID 28238834)
- the compound promotes the reaction [RORA protein binds to OR4F15 gene] (PMID 28238834)
- the compound promotes the reaction [RORA protein binds to OR4F5 gene] (PMID 28238834)
- the compound promotes the reaction [RORA protein binds to OR4F6 gene] (PMID 28238834)
- the compound promotes the reaction [RORA protein binds to OR4K15 gene] (PMID 28238834)
- the compound promotes the reaction [RORA protein binds to OR4K17 gene] (PMID 28238834)
- the compound promotes the reaction [RORA protein binds to OR4K5 gene] (PMID 28238834)
- the compound promotes the reaction [RORA protein binds to OR4L1 gene] (PMID 28238834)
- the compound promotes the reaction [RORA protein binds to OR4M1 gene] (PMID 28238834)
- the compound promotes the reaction [RORA protein binds to OR4M2 gene] (PMID 28238834)
- the compound promotes the reaction [RORA protein binds to OR4N2 gene] (PMID 28238834)
- the compound promotes the reaction [RORA protein binds to OR4N4 gene] (PMID 28238834)
- the compound promotes the reaction [RORA protein binds to OR4N5 gene] (PMID 28238834)
- the compound promotes the reaction [RORA protein binds to OR4Q3 gene] (PMID 28238834)
- the compound promotes the reaction [RORA protein binds to OR4X1 gene] (PMID 28238834)
- the compound promotes the reaction [RORA protein binds to OR4X2 gene] (PMID 28238834)
- the compound promotes the reaction [RORA protein binds to OR51A2 gene] (PMID 28238834)
- the compound promotes the reaction [RORA protein binds to OR51B2 gene] (PMID 28238834)
- the compound promotes the reaction [RORA protein binds to OR51B5 gene] (PMID 28238834)
- the compound promotes the reaction [RORA protein binds to OR51B6 gene] (PMID 28238834)
- the compound promotes the reaction [RORA protein binds to OR51E1 gene] (PMID 28238834)
- the compound promotes the reaction [RORA protein binds to OR51E2 gene] (PMID 28238834)
- the compound promotes the reaction [RORA protein binds to OR51F1 gene] (PMID 28238834)
- the compound promotes the reaction [RORA protein binds to OR51F2 gene] (PMID 28238834)
- the compound promotes the reaction [RORA protein binds to OR51G1 gene] (PMID 28238834)
- the compound promotes the reaction [RORA protein binds to OR51G2 gene] (PMID 28238834)
- the compound promotes the reaction [RORA protein binds to OR51I2 gene] (PMID 28238834)
- the compound promotes the reaction [RORA protein binds to OR51Q1 gene] (PMID 28238834)
- the compound promotes the reaction [RORA protein binds to OR51S1 gene] (PMID 28238834)
- the compound promotes the reaction [RORA protein binds to OR51T1 gene] (PMID 28238834)
- the compound promotes the reaction [RORA protein binds to OR51V1 gene] (PMID 28238834)
- the compound promotes the reaction [RORA protein binds to OR52A1 gene] (PMID 28238834)
- the compound promotes the reaction [RORA protein binds to OR52A4P gene] (PMID 28238834)
- the compound promotes the reaction [RORA protein binds to OR52A5 gene] (PMID 28238834)
- the compound promotes the reaction [RORA protein binds to OR52B2 gene] (PMID 28238834)
- the compound promotes the reaction [RORA protein binds to OR52B4 gene] (PMID 28238834)
- the compound promotes the reaction [RORA protein binds to OR52B6 gene] (PMID 28238834)
- the compound promotes the reaction [RORA protein binds to OR52D1 gene] (PMID 28238834)
- the compound promotes the reaction [RORA protein binds to OR52E5 gene] (PMID 28238834)
- the compound promotes the reaction [RORA protein binds to OR52E6 gene] (PMID 28238834)
- the compound promotes the reaction [RORA protein binds to OR52H1 gene] (PMID 28238834)
- the compound promotes the reaction [RORA protein binds to OR52J3 gene] (PMID 28238834)
- the compound promotes the reaction [RORA protein binds to OR52K1 gene] (PMID 28238834)
- the compound promotes the reaction [RORA protein binds to OR52K2 gene] (PMID 28238834)
- the compound promotes the reaction [RORA protein binds to OR52M1 gene] (PMID 28238834)
- the compound promotes the reaction [RORA protein binds to OR52N1 gene] (PMID 28238834)
- the compound promotes the reaction [RORA protein binds to OR52N4 gene] (PMID 28238834)
- the compound promotes the reaction [RORA protein binds to OR52N5 gene] (PMID 28238834)
- the compound promotes the reaction [RORA protein binds to OR56A1 gene] (PMID 28238834)
- the compound promotes the reaction [RORA protein binds to OR56A3 gene] (PMID 28238834)
- the compound promotes the reaction [RORA protein binds to OR56A4 gene] (PMID 28238834)
- the compound promotes the reaction [RORA protein binds to OR56B1 gene] (PMID 28238834)
- the compound promotes the reaction [RORA protein binds to OR5A1 gene] (PMID 28238834)
- the compound promotes the reaction [RORA protein binds to OR5AN1 gene] (PMID 28238834)
- the compound promotes the reaction [RORA protein binds to OR5AP2 gene] (PMID 28238834)
- the compound promotes the reaction [RORA protein binds to OR5AS1 gene] (PMID 28238834)
- the compound promotes the reaction [RORA protein binds to OR5B12 gene] (PMID 28238834)
- the compound promotes the reaction [RORA protein binds to OR5B17 gene] (PMID 28238834)
- the compound promotes the reaction [RORA protein binds to OR5B2 gene] (PMID 28238834)
- the compound promotes the reaction [RORA protein binds to OR5B21 gene] (PMID 28238834)
- the compound promotes the reaction [RORA protein binds to OR5B3 gene] (PMID 28238834)
- the compound promotes the reaction [RORA protein binds to OR5D18 gene] (PMID 28238834)
- the compound promotes the reaction [RORA protein binds to OR5J2 gene] (PMID 28238834)
- the compound promotes the reaction [RORA protein binds to OR5K2 gene] (PMID 28238834)
- the compound promotes the reaction [RORA protein binds to OR5K3 gene] (PMID 28238834)
- the compound promotes the reaction [RORA protein binds to OR5K4 gene] (PMID 28238834)
- the compound promotes the reaction [RORA protein binds to OR5L1 gene] (PMID 28238834)
- the compound promotes the reaction [RORA protein binds to OR5M1 gene] (PMID 28238834)
- the compound promotes the reaction [RORA protein binds to OR5M11 gene] (PMID 28238834)
- the compound promotes the reaction [RORA protein binds to OR5M8 gene] (PMID 28238834)
- the compound promotes the reaction [RORA protein binds to OR5P2 gene] (PMID 28238834)
- the compound promotes the reaction [RORA protein binds to OR5P3 gene] (PMID 28238834)
- the compound promotes the reaction [RORA protein binds to OR5T3 gene] (PMID 28238834)
- the compound promotes the reaction [RORA protein binds to OR6A2 gene] (PMID 28238834)
- the compound promotes the reaction [RORA protein binds to OR6B1 gene] (PMID 28238834)
- the compound promotes the reaction [RORA protein binds to OR6B3 gene] (PMID 28238834)
- the compound promotes the reaction [RORA protein binds to OR6C4 gene] (PMID 28238834)
- the compound promotes the reaction [RORA protein binds to OR6C68 gene] (PMID 28238834)
- the compound promotes the reaction [RORA protein binds to OR6F1 gene] (PMID 28238834)
- the compound promotes the reaction [RORA protein binds to OR6K2 gene] (PMID 28238834)
- the compound promotes the reaction [RORA protein binds to OR6K3 gene] (PMID 28238834)
- the compound promotes the reaction [RORA protein binds to OR6K6 gene] (PMID 28238834)
- the compound promotes the reaction [RORA protein binds to OR6M1 gene] (PMID 28238834)
- the compound promotes the reaction [RORA protein binds to OR6N1 gene] (PMID 28238834)
- the compound promotes the reaction [RORA protein binds to OR6Q1 gene] (PMID 28238834)
- the compound promotes the reaction [RORA protein binds to OR6X1 gene] (PMID 28238834)
- the compound promotes the reaction [RORA protein binds to OR6Y1 gene] (PMID 28238834)
- the compound promotes the reaction [RORA protein binds to OR7A10 gene] (PMID 28238834)
- the compound promotes the reaction [RORA protein binds to OR7A17 gene] (PMID 28238834)
- the compound promotes the reaction [RORA protein binds to OR7C1 gene] (PMID 28238834)
- the compound promotes the reaction [RORA protein binds to OR7D2 gene] (PMID 28238834)
- the compound promotes the reaction [RORA protein binds to OR7G3 gene] (PMID 28238834)
- the compound promotes the reaction [RORA protein binds to OR8B12 gene] (PMID 28238834)
- the compound promotes the reaction [RORA protein binds to OR8B2 gene] (PMID 28238834)
- the compound promotes the reaction [RORA protein binds to OR8B3 gene] (PMID 28238834)
- the compound promotes the reaction [RORA protein binds to OR8B4 gene] (PMID 28238834)
- the compound promotes the reaction [RORA protein binds to OR8B8 gene] (PMID 28238834)
- the compound promotes the reaction [RORA protein binds to OR8D2 gene] (PMID 28238834)
- the compound promotes the reaction [RORA protein binds to OR8G1 gene] (PMID 28238834)
- the compound promotes the reaction [RORA protein binds to OR8G2P gene] (PMID 28238834)
- the compound promotes the reaction [RORA protein binds to OR8G5 gene] (PMID 28238834)
- the compound promotes the reaction [RORA protein binds to OR8H2 gene] (PMID 28238834)
- the compound promotes the reaction [RORA protein binds to OR8H3 gene] (PMID 28238834)
- the compound promotes the reaction [RORA protein binds to OR8I2 gene] (PMID 28238834)
- the compound promotes the reaction [RORA protein binds to OR8K1 gene] (PMID 28238834)
- the compound promotes the reaction [RORA protein binds to OR9A2 gene] (PMID 28238834)
- the compound promotes the reaction [RORA protein binds to OR9G1 gene] (PMID 28238834)
- the compound promotes the reaction [RORA protein binds to OR9G9 gene] (PMID 28238834)
- the compound promotes the reaction [RORA protein binds to OR9I1 gene] (PMID 28238834)
- the compound promotes the reaction [RORA protein binds to OR9Q1 gene] (PMID 28238834)
- the compound promotes the reaction [RORA protein binds to ORC2 gene] (PMID 28238834)
- the compound promotes the reaction [RORA protein binds to ORC3 gene] (PMID 28238834)
- the compound promotes the reaction [RORA protein binds to ORC6 gene] (PMID 28238834)
- the compound promotes the reaction [RORA protein binds to ORM1 gene] (PMID 28238834)
- the compound promotes the reaction [RORA protein binds to ORM2 gene] (PMID 28238834)
- the compound promotes the reaction [RORA protein binds to OSBP gene] (PMID 28238834)
- the compound promotes the reaction [RORA protein binds to OSBPL10 gene] (PMID 28238834)
- the compound promotes the reaction [RORA protein binds to OSBPL1A gene] (PMID 28238834)
- the compound promotes the reaction [RORA protein binds to OSBPL6 gene] (PMID 28238834)
- the compound promotes the reaction [RORA protein binds to OSBPL7 gene] (PMID 28238834)
- the compound promotes the reaction [RORA protein binds to OSBPL9 gene] (PMID 28238834)
- the compound promotes the reaction [RORA protein binds to OSCAR gene] (PMID 28238834)

Compound: CGP 52608 (MeSH C092451)
